Organism: Homo sapiens
Source: scConnect, family

Members (6):
SLC6A15, SLC6A16, SLC6A17, SLC6A18, SLC6A19, SLC6A20

Category: Neutral amino acid transporter subfamily